SynGO synapse annotation of ACTB
GO-CAM causal activity model. Organism: Homo sapiens.
Rationale: The authors use a fluorescently labeled overexpression of human b-actin to study the dynamics (G-actin/F-actin transitions) of the actin cytoskeleton in dendritic spines. As inferred by the curator and based on the author's intent it is derived that the b-actin gene provides the structural basis of the F-actin skeleton at the postsynapse. The "structural component" term is derived from Fig.4 where local application of the actin polymerization inhibitor Latrunculi A resulted in reduction of actin distribution in the synapse and the retraction of the spine. For this reason this term is not annotated against a IC evidence code.. Experimental description: The annotation of ACTB is made against the human protein since a human OE protein was used; the neurons used were of rat origin.
Gene products: ACTB

Annotated activities:
1. structural constituent of postsynaptic actin cytoskeleton, enabled by ACTB [cell-based assay, confocal microscopy, genetically encoded fluorescent electrophysiology assay, over expression analysis, pharmacological assay: PMID 18341992]
   occurs in: glutamatergic synapse (part of hippocampal formation) [PMID 18341992]